Nfix mouse PMID:31128945
GO-CAM causal activity model. Organism: Mus musculus.
Gene products: Nfia, Nfib, Nfix

Activities:
1. activity of Nfix [PMID 31128945]
   occurs in: retina [PMID 31128945]
   is causally upstream of or within neurogenesis [PMID 31128945]
2. activity of Nfia [PMID 31128945]
   occurs in: retina [PMID 31128945]
   is causally upstream of or within neurogenesis [PMID 31128945]
3. activity of Nfib [PMID 31128945]
   occurs in: retina [PMID 31128945]
   is causally upstream of or within neurogenesis [PMID 31128945]
4. activity of Nfix [PMID 31128945]
   is causally upstream of or within retina development in camera-type eye [PMID 31128945]
5. activity of Nfix [PMID 31128945]
   is causally upstream of or within gene expression [PMID 31128945]
6. activity of Nfix [PMID 31128945]
   is causally upstream of or within exit from mitosis [PMID 31128945]
7. activity of Nfix [PMID 31128945]
   is causally upstream of or within glial cell fate specification [PMID 31128945]
8. activity of Nfix [PMID 31128945]
   is causally upstream of or within neuron fate specification [PMID 31128945]
9. activity of Nfix [PMID 31128945]
   is causally upstream of or within glial cell proliferation [PMID 31128945]
10. activity of Nfix [PMID 31128945]
   is causally upstream of or within neural precursor cell proliferation [PMID 31128945]
11. activity of Nfia [PMID 31128945]
   is causally upstream of or within retina development in camera-type eye [PMID 31128945]
12. activity of Nfia [PMID 31128945]
   is causally upstream of or within gene expression [PMID 31128945]
13. activity of Nfia [PMID 31128945]
   is causally upstream of or within neural precursor cell proliferation [PMID 31128945]
14. activity of Nfia [PMID 31128945]
   is causally upstream of or within glial cell proliferation [PMID 31128945]
15. activity of Nfia [PMID 31128945]
   is causally upstream of or within neuron fate specification [PMID 31128945]
16. activity of Nfia [PMID 31128945]
   is causally upstream of or within glial cell fate specification [PMID 31128945]
17. activity of Nfia [PMID 31128945]
   is causally upstream of or within exit from mitosis [PMID 31128945]
18. activity of Nfib [PMID 31128945]
   is causally upstream of or within retina development in camera-type eye [PMID 31128945]
19. activity of Nfib [PMID 31128945]
   is causally upstream of or within gene expression [PMID 31128945]
20. activity of Nfib [PMID 31128945]
   is causally upstream of or within neural precursor cell proliferation [PMID 31128945]
21. activity of Nfib [PMID 31128945]
   is causally upstream of or within glial cell proliferation [PMID 31128945]
22. activity of Nfib [PMID 31128945]
   is causally upstream of or within neuron fate specification [PMID 31128945]
23. activity of Nfib [PMID 31128945]
   is causally upstream of or within glial cell fate specification [PMID 31128945]
24. activity of Nfib [PMID 31128945]
   is causally upstream of or within exit from mitosis [PMID 31128945]